HolzapfelOgden (CellML model, repository jennyhelyanwe/OpenCMISSPractice)

Publication: PMID pubmed_id

This is a CellML version of the Mooney-Rivlin constitutive material law, defining the relation between the eight independent strain components and the stress components. It is assumed that the strain components will be controlled externally by the application using this CellML model.
We'll use this component as the "interface" to the model, all other components are hidden via encapsulation in this component.
In this simple model we only have one component, which holds the six equations.

Component interface
  values: E11 = 0 strain, E22 = 0 strain, E33 = 0 strain, E12 = 0 strain, E13 = 0 strain, E23 = 0 strain, a = 0 stress, b = 0, a_f = 0 stress, b_f = 0, a_s = 0 stress, b_s = 0, a_fs = 0 stress, b_fs = 0
Component equations
  Tdev11 = {a * exp(2 * b * (E11 + E22 + E33)) + 4 * E11 * a_f * exp(4 * b_f * E11 * E11) if E11 > 0; otherwise a * exp(2 * b * (E11 + E22 + E33))}
  Tdev22 = {a * exp(2 * b * (E11 + E22 + E33)) + 4 * E22 * a_s * exp(4 * b_s * E22 * E22) if E22 > 0; otherwise a * exp(2 * b * (E11 + E22 + E33))}
  Tdev33 = a * exp(2 * b * (E11 + E22 + E33))
  Tdev12 = 4 * E12 * a_fs * exp(4 * b_fs * E12 * E12)
  Tdev13 = 0
  Tdev23 = 0